Crizotinib
Mus musculus, Comparative Toxicogenomics Database, MeSH D000077547

Crizotinib results in decreased activity of protein:
- Abl1, Mst1r, Tek (PMID 21812414)

Crizotinib results in decreased activity of protein mutant form:
- Alk (PMID 21838707)

Interactions in context:
- [Crizotinib co-treated with 9-(6-aminopyridin-3-yl)-1-(3-(trifluoromethyl)phenyl)benzo(h)(1,6)naphthyridin-2(1H)-one] results in increased cleavage of CASP3 protein (PMID 22789543)

Effects on cell and tissue processes:
- Crizotinib results in decreased cell population proliferation, in 3T3 Cells (PMID 21812414)
